Curated chemical-gene interactions, Comparative Toxicogenomics Database
Organism: Rattus norvegicus

Effects on cell and tissue processes:
- [Acetaminophen affects lipid metabolic process] which results in increased abundance of the compound, in Plasma (PMID 32479839)
- [bromobenzene affects lipid metabolic process] which results in increased abundance of the compound, in Plasma (PMID 32479839)

Compound: Stearates (MeSH D013228)
